Protein: IWS1 (interacts with SUPT6H, CTD assembly factor 1)
Species: Homo sapiens
Database: PhosphoSitePlus regulatory sites
Protein type: Transcription factor
UniProt: Q96ST2

Modified sites with a known effect (2):
- S720 phosphorylation: PQRRRMNsTGGQTPR | function: molecular association, regulation; intracellular localization | process: carcinogenesis, induced; RNA splicing, induced; cell motility, induced | protein binding: THOC4 (disrupted); SPT6 (disrupted) | note: recruitment of SetD2 to RNA Pol II elongation complex, regulates alternative splicing | PMID 24462114
- T721 phosphorylation: QRRRMNStGGQTPRR | function: molecular association, regulation; intracellular localization | process: carcinogenesis, induced; RNA splicing, induced; cell motility, induced | protein binding: THOC4 (disrupted); SPT6 (disrupted) | note: recruitment of SetD2 to RNA Pol II elongation complex, regulates alternative splicing | PMID 24462114
